Curated model of A. baumannii ATCC 19606 (BioModels MODEL2406250008): ILE transport
Organism: Acinetobacter baumannii ATCC 19606 = CIP 70.34 = JCM 6841
2 reactions and 4 genes.

1. L-Isoleucine:proton symporter (R936)
   External L-Isoleucine [extracellular] + External H+ [extracellular] => L-Isoleucine [cytoplasm] + H+ [cytoplasm]
   Genes: PROKKA_02688 or PROKKA_03730

2. L-Isoleucine ABC transporter (R834)
   External L-Isoleucine [extracellular] + ATP [cytoplasm] => L-Isoleucine [cytoplasm] + ADP [cytoplasm] + Orthophosphate [cytoplasm]
   Genes: PROKKA_03277 and PROKKA_03274